GNE684
Type: synthetic organic

Targets:
receptor interacting serine/threonine kinase 1 [Ripk1] (inhibitor, inhibition; pKi 6.2; rat; PMID 31101885)
receptor interacting serine/threonine kinase 1 [RIPK1] (inhibitor, inhibition; pKi 7.7; human; PMID 31101885)
receptor interacting serine/threonine kinase 1 [Ripk1] (inhibitor, inhibition; pKi 6.7; mouse; PMID 31101885)